Relations of Homo sapiens SPINK1 in Comparative Toxicogenomics Database, through Pathway Commons
Gene-to-gene relations here were derived automatically, often by joining two papers through a shared chemical. They need not mean that one gene acts on the other.

SPINK1 has its expression controlled by CARM1 [PMID 23699174]; NOG [PMID 27188386]; PRMT1 [PMID 23699174].
SPINK1 is affected by 2,2',4,4'-Tetrabromodiphenyl ether [PMID 23146750]; 2,3,7,8-tetrachlorodibenzodioxine [PMID 20106945, 21632981, 22298810, 26377647]; Archazolid B [PMID 25218289]; Arsenic [PMID 25304211, 32525701]; Copper [PMID 20971185]; Lactic Acid [PMID 30851411]; N-methyl-N'-nitro-N-nitrosoguanidine [PMID 12634122]; Rosiglitazone [PMID 25572481]; aflatoxin B1 [PMID 20106945, 21632981, 27153756]; azathioprine [PMID 28138970]; benzo[a]pyrene [PMID 20106945, 21632981, 22316170, 23735875, 27901495]; butanal [PMID 26079696]; cadmium atom [PMID 21172416]; cadmium dichloride [PMID 12634122, 26314618]; copper(II) sulfate [PMID 19549813]; crocidolite asbestos [PMID 25351596]; cyclosporin A [PMID 20106945, 21632981, 25562108, 27989131]; cytarabine [PMID 21198554]; dichromium trioxide [PMID 12634122]; dicrotophos [PMID 28302478]; dioxygen [PMID 35883890]; diquat [PMID 21172416]; dorsomorphin [PMID 27188386]; folic acid [PMID 17868486]; hydroquinone [PMID 31256213].
SPINK1 is affected by lead diacetate [PMID 12634122]; menadione [PMID 20044591]; nickel atom [PMID 25583101]; panobinostat [PMID 26272509, 27188386]; paracetamol [PMID 29067470]; phenobarbital [PMID 19159669]; phenylmercury acetate [PMID 27188386]; quercetin [PMID 21632981]; silicon dioxide [PMID 25895662]; sodium arsenate [PMID 12727804]; sodium arsenite [PMID 12634122, 23699174, 29301061]; trichostatin A [PMID 24935251]; valproic acid [PMID 23179753, 24383497, 24935251, 26272509, 27188386, 28001369 and 1 more]; zinc dichloride [PMID 18947441]; zoledronic acid [PMID 24714768].